Curated chemical-gene interactions, Comparative Toxicogenomics Database
Organism: Rattus norvegicus

The compound results in increased expression of mRNA:
- Ap1b1, Arih2, Atf4, Atp1b3, Atp2b1, B2m, Bnip3l, Cldn5, Col1a2, Crabp2, Cycs, Cyp4a1, Dynll1, Egf, Egfr, Fos, Fxyd4, Gmeb2, Gnl3, Gstp1, Gtf2a2, H3f3b, Hist1h2bq, Hnf1b, Hsd11b1, Hsd17b10, Hsd17b7, Igf1, Irf1, Itga6, Klf9, Lhcgr, Lratd2, Lsp1, Map3k12, Mecr, Mt3, Nr2f6, Pdia4, Pfkm, Preb, Ptprg, Rac1, Rbp1, Rpl6, S100a6, Sf3b4, Slc12a7, Slc40a1, Slc7a6os, Soat1, Sostdc1, Stat1, Tcf21, Tcf4, Tff2, Tgfbi, Tp53, Tpd52l2, Tpp1, Zhx1 (PMID 17011747)
- Hpgd, Oxt, Oxtr (PMID 23664861)
- C3, Gapdh (PMID 10822019)
- Gh1 (PMID 19145065)
- Pgr (PMID 14763995)
- S100g (PMID 14654251)

The compound results in decreased expression of mRNA:
- Atf4, Bnip3l, Dynll1, Gmeb2, Gstp1, Hist1h2bq, Hsd11b1, Pfkm, Ptprg, Rpl6, Sostdc1, Stat1, Tcf21, Tgfbi, Tpd52l2 (PMID 17011747)
- Acaca, Cebpa, Fasn, Scd, Srebf1 (PMID 26164745)
- Ar, Clu (PMID 10822019)
- Ptgfr (PMID 23664861)
- S100g (PMID 14654251)

The compound results in decreased expression of protein:
- Cdh2, Gja1, Ocln (PMID 15082077)
- Fasn, Srebf1 (PMID 26164745)
- Lhb (PMID 17033158)
- Ptgfr (PMID 23664861)
- S100g (PMID 14654251)

The compound results in increased expression of protein:
- C3 (PMID 11086226)
- Gh1 (PMID 19145065)
- Oxtr (PMID 23664861)
- S100g (PMID 12759100)

The compound results in decreased localization of protein:
- Cdh2 (PMID 15082077)

The compound binds to protein:
- Esr1 (PMID 11086226)

The compound results in increased activity of protein:
- Esr1 (PMID 11750080)

The compound affects the expression of protein:
- Lhb (PMID 15888928)

Interactions in context:
- Fulvestrant inhibits the reaction [the compound results in increased expression of GH1 mRNA] (PMID 19145065)
- Fulvestrant inhibits the reaction [the compound results in increased expression of GH1 protein] (PMID 19145065)

Effects on cell and tissue processes:
- the compound results in decreased uterine smooth muscle contraction, in Uterus, Cells (PMID 23664861)

Compound: 4-tert-octylphenol (MeSH C105260)
